A KEGG ortholog group

[Functional classification]
- KEGG Orthology (KO) > Not Included in Pathway or Brite > Unclassified: metabolism > Enzymes with EC numbers
- Enzymes > 4. Lyases > 4.2  Carbon-oxygen lyases > 4.2.3  Acting on phosphates > 4.2.3.229  this ortholog

The ortholog described above: ent-beyerene synthase
KEGG ortholog K27637
Symbol: KSL2
EC: 4.2.3.229

[Genes in model organisms]
- Oryza sativa japonica (Japanese rice): KSL2

[References]
- Tezuka D et al. The rice ent-KAURENE SYNTHASE LIKE 2 encodes a functional ent-beyerene synthase. Biochem Biophys Res Commun 460:766-71 (2015) PMID:25824047
